SLC6A8
Type: protein
Organism: Homo sapiens
Identifier: P48029
Protein name: Sodium- and chloride-dependent creatine transporter 1

Curated causal relations that act on it:
JAK2 (Tyrosine-protein kinase JAK2) down-regulates the activity of SLC6A8 by relocalization.
  Evidence (PMID 22407360; Xenopus laevis laevis, oocyte): Janus-activated kinase-2 (JAK2) participates in the regulation of the Na⁺-coupled glucose transporter SGLT1 and the Na⁺-coupled amino acid transporter SLC6A19. JAK2 is a novel regulator of the creatine transporter SLC6A8, which downregulates the carrier, presumably by interference with carrier protein insertion into the cell membrane.